Fatty acid synthesis in Homo sapiens (part 2 of 2)
Subsystem of Recon3D, a genome-scale metabolic model of Homo sapiens. It holds 239 reactions and 61 genes.

reaction | equation | compartment | EC | gene rule | PMID
HMR_2380: HMR 2380 | Dihomo-gamma-linolenyl coenzyme A + H+ + NADPH + O2 => C20:4-CoA + 2 H2O + NADP+ | cytosol | - | FADS2 or FADS1 or FADS3 | -
FAEL204: Fatty-acyl-CoA elongation (n-C20:4CoA) | C20:4-CoA + 5 H+ + Malonyl CoA + 4 NADPH + O2 => Adrenyl coenzyme A + CO2 + CoA + 3 H2O + 4 NADP+ | cytosol | - | ELOVL4 or ELOVL6 or ELOVL5 or ELOVL2 | -
HMR_2393: HMR 2393 | Adrenyl coenzyme A + H+ + NADPH + O2 => Docosa-4,7,10,13,16-pentaenoyl coenzyme A + 2 H2O + NADP+ | cytosol | - | - | -
HMR_2395: Very-Long-Chain 3-Oxoacyl Coenzyme A Synthase | Adrenyl coenzyme A + H+ + Malonyl CoA => 3-oxo-tetracosa-9,12,15,18-all-cis-tetraenoyl-CoA + CO2 + CoA | cytosol | - | ELOVL5 or ELOVL1 or ELOVL4 or ELOVL3 or ELOVL7 or ELOVL6 or ELOVL2 | -
DESAT20_1: Fatty acyl-CoA desaturase (n-C20:3CoA -> n-C20:4CoA) | Dihomo-gamma-linolenyl coenzyme A + H+ + NADH + O2 => C20:4-CoA + 2 H2O + NAD+ | cytosol | - | FADS1 | -
HMR_2374: HMR 2374 | 3-oxo-dihomo-gama-linolenoyl-CoA + H+ + NADPH => 3(S)-Hydroxy-Dihomo-Gama-Linolenoyl Coenzyme A + NADP+ | cytosol | - | - | -
HMR_2376: HMR 2376 | 3(S)-Hydroxy-Dihomo-Gama-Linolenoyl Coenzyme A => Trans-2-cis,cis,cis-8,11,14-eicosatetraenoyl-CoA + H2O | cytosol | - | - | -
HMR_2391: HMR 2391 | 2E,7Z,10Z,13Z,16Z-docosapentaenoyl-CoA + H+ + NADPH => Adrenyl coenzyme A + NADP+ | cytosol | - | - | -
HMR_2951: Long-Chain-Fatty-Acid Coenzyme A Ligase | 7Z-Hexadecenoic Acid + ATP + CoA => 7Z-Hexadecenoyl Coenzyme A + AMP + Diphosphate | endoplasmic reticulum | - | ACSL4 or ACSBG1 or ACSL3 or ACSBG2 or SLC27A2 or ACSL1 or ACSL6 or ACSL5 | -
HMR_2954: Long-Chain-Fatty-Acid Coenzyme A Ligase | ATP + CoA + Heptadecanoate C170 => AMP + Heptadecanoyl coa + Diphosphate | endoplasmic reticulum | - | ACSL4 or ACSBG1 or ACSL3 or ACSBG2 or SLC27A2 or ACSL1 or ACSL6 or ACSL5 | -
HMR_2961: Long-Chain-Fatty-Acid Coenzyme A Ligase | ATP + CoA + Elaidic acid => 9E-Octadecenoic Acid + AMP + Diphosphate | endoplasmic reticulum | - | ACSL4 or ACSBG1 or ACSL3 or ACSBG2 or SLC27A2 or ACSL1 or ACSL6 or ACSL5 | -
HMR_2963: Long-Chain-Fatty-Acid Coenzyme A Ligase | ATP + CoA + Vaccenic acid => AMP + Diphosphate + Vaccenyl coenzyme A | endoplasmic reticulum | - | ACSL4 or ACSBG1 or ACSL3 or ACSBG2 or SLC27A2 or ACSL1 or ACSL6 or ACSL5 | -
HMR_2965: Long-Chain-Fatty-Acid Coenzyme A Ligase | Nonadecanoic Acid + ATP + CoA => Nonadecanoyl Coenzyme A + AMP + Diphosphate | endoplasmic reticulum | - | ACSL4 or ACSBG1 or ACSL3 or ACSBG2 or SLC27A2 or ACSL1 or ACSL6 or ACSL5 | -
HMR_2967: Long-Chain-Fatty-Acid Coenzyme A Ligase | 11-cis-eicosenoate + ATP + CoA => 11-cis-eicosenoyl-CoA + AMP + Diphosphate | endoplasmic reticulum | - | ACSL4 or ACSBG1 or ACSL3 or ACSBG2 or SLC27A2 or ACSL1 or ACSL6 or ACSL5 | -
HMR_2970: Long-Chain-Fatty-Acid Coenzyme A Ligase | 8Z,11Z-Eicosadienoic Acid + ATP + CoA => 8Z,11Z-Eicosadienoyl Coenzyme A + AMP + Diphosphate | endoplasmic reticulum | - | ACSL4 or ACSBG1 or ACSL3 or ACSBG2 or SLC27A2 or ACSL1 or ACSL6 or ACSL5 | -
HMR_2972: Long-Chain-Fatty-Acid Coenzyme A Ligase | Heneicosanoic Acid + ATP + CoA => Heneicosanoyl Coenzyme A + AMP + Diphosphate | endoplasmic reticulum | - | ACSL4 or ACSBG1 or ACSL3 or ACSBG2 or SLC27A2 or ACSL1 or ACSL6 or ACSL5 | -
HMR_2973: Long-Chain-Fatty-Acid Coenzyme A Ligase | ATP + CoA + Behenate, Docosanoate => AMP + Docosanoyl Coenzyme A + Diphosphate | endoplasmic reticulum | - | ACSL4 or ACSBG1 or ACSL3 or ACSBG2 or SLC27A2 or ACSL1 or ACSL6 or ACSL5 | -
HMR_2974: Long-Chain-Fatty-Acid Coenzyme A Ligase | ATP + CoA + 13Z)-13-docosenoic acid => Cis-13-docosenoyl-CoA + AMP + Diphosphate | endoplasmic reticulum | - | ACSL4 or ACSBG1 or ACSL3 or ACSBG2 or SLC27A2 or ACSL1 or ACSL6 or ACSL5 | -
HMR_2988: Long-Chain-Fatty-Acid Coenzyme A Ligase | ATP + CoA + Cervonic acid, C22:6 n-3 => AMP + Cervonyl coenzyme A + Diphosphate | endoplasmic reticulum | - | ACSL4 or ACSBG1 or ACSL3 or ACSBG2 or SLC27A2 or ACSL1 or ACSL6 or ACSL5 | -
HMR_2975: Long-Chain-Fatty-Acid Coenzyme A Ligase | 11Z-Docosenoic Acid + ATP + CoA => 11Z-Docosenoyl Coenzyme A + AMP + Diphosphate | endoplasmic reticulum | - | ACSL4 or ACSBG1 or ACSL3 or ACSBG2 or SLC27A2 or ACSL1 or ACSL6 or ACSL5 | -
HMR_2978: Long-Chain-Fatty-Acid Coenzyme A Ligase | ATP + CoA + Nervonic acid => AMP + Nervonyl coenzyme A + Diphosphate | endoplasmic reticulum | - | ACSL4 or ACSBG1 or ACSL3 or ACSBG2 or SLC27A2 or ACSL1 or ACSL6 or ACSL5 | -
HMR_2983: Long-Chain-Fatty-Acid Coenzyme A Ligase | ATP + CoA + Eicosatetranoic acid => AMP + Eicosatetranoyl coenzyme A + Diphosphate | endoplasmic reticulum | - | ACSL4 or ACSBG1 or ACSL3 or ACSBG2 or SLC27A2 or ACSL1 or ACSL6 or ACSL5 | -
HMR_2985: Long-Chain-Fatty-Acid Coenzyme A Ligase | ATP + Clupanodonic acid + CoA => AMP + Clupanodonyl CoA + Diphosphate | endoplasmic reticulum | - | ACSL4 or ACSBG1 or ACSL3 or ACSBG2 or SLC27A2 or ACSL1 or ACSL6 or ACSL5 | -
HMR_2994: Long-Chain-Fatty-Acid Coenzyme A Ligase | ATP + CoA + Dihomo-gamma-linolenic acid (n-6) => AMP + Dihomo-gamma-linolenyl coenzyme A + Diphosphate | endoplasmic reticulum | - | ACSL4 or ACSBG1 or ACSL3 or ACSBG2 or SLC27A2 or ACSL1 or ACSL6 or ACSL5 | -
HMR_2999: Long-Chain-Fatty-Acid Coenzyme A Ligase | ATP + CoA + Tetracosatetraenoic acid n-6 => AMP + Diphosphate + Tetracosatetraenoyl coenzyme A | endoplasmic reticulum | - | ACSL4 or ACSBG1 or ACSL3 or ACSBG2 or SLC27A2 or ACSL1 or ACSL6 or ACSL5 | -
HMR_3448: Medium-Chain Acyl Coenzyme A Dehydrogenase | Dihomo-gamma-linolenyl coenzyme A + FAD => Trans-2-cis,cis,cis-8,11,14-eicosatetraenoyl-CoA + FADH2 | mitochondria | - | ACADVL or ACADL or ACADM or ACAD9 | -
HMR_3449: Enoyl Coenzyme A Hydratase | Trans-2-cis,cis,cis-8,11,14-eicosatetraenoyl-CoA + H2O => 3(S)-Hydroxy-Dihomo-Gama-Linolenoyl Coenzyme A | mitochondria | - | HADHA or ECHS1 | -
HMR_3450: 3-Hydroxyacyl Coenzyme A Dehydrogenase | 3(S)-Hydroxy-Dihomo-Gama-Linolenoyl Coenzyme A + NAD+ => 3-oxo-dihomo-gama-linolenoyl-CoA + H+ + NADH | mitochondria | - | HSD17B10 or HADHA or HADH | -
HMR_3451: Acetyl Coenzyme A C-Acyltransferase | 3-oxo-dihomo-gama-linolenoyl-CoA + CoA => Acetyl-CoA + Gamma-linolenoyl-CoA | mitochondria | - | HADHA or HADHB or ACAA2 | -
HMR_3455: Acetyl Coenzyme A C-Acyltransferase | 4Z,7Z,10Z-Hexadecatrienoyl Coenzyme A + Acetyl-CoA <=> 3-Oxo-6Z,9Z,12Z-Octadecatrienoyl Coenzyme A + CoA | mitochondria | - | HADHA or HADHB or ACAA2 | -
HMR_3454: 3-Hydroxyacyl Coenzyme A Dehydrogenase | 3(S)-Hydroxy-6Z,9Z,12Z-Octadecatrienoyl Coenzyme A + NAD+ <=> 3-Oxo-6Z,9Z,12Z-Octadecatrienoyl Coenzyme A + H+ + NADH | mitochondria | - | HSD17B10 or HADHA or HADH | -
HMR_3452: Medium-Chain Acyl Coenzyme A Dehydrogenase | FAD + Gamma-linolenoyl-CoA => 2E,6Z,9Z,12Z-Octadecatetraenoyl Coenzyme A + FADH2 | mitochondria | - | ACADVL or ACADL or ACADM or ACAD9 | -
HMR_3453: Enoyl Coenzyme A Hydratase | 2E,6Z,9Z,12Z-Octadecatetraenoyl Coenzyme A + H2O => 3(S)-Hydroxy-6Z,9Z,12Z-Octadecatrienoyl Coenzyme A | mitochondria | - | HADHA or ECHS1 | -
HMR_3456: Medium-Chain Acyl Coenzyme A Dehydrogenase | 4Z,7Z,10Z-Hexadecatrienoyl Coenzyme A + O2 => 2E,4Z,7Z,10Z-Hexadecatetraenoyl Coenzyme A + Hydrogen peroxide | mitochondria | - | ACADVL or ACADL or ACADM or ACAD9 | -
HMR_3457: 2, 4-Dienoyl Coenzyme A Reductase (NADPH) | 2E,4Z,7Z,10Z-Hexadecatetraenoyl Coenzyme A + H+ + NADPH <=> 3Z,7Z,10Z-Hexadecatrienoyl Coenzyme A + NADP+ | mitochondria | - | DECR1 or DECR2 | -
HMR_2942: Long-Chain-Fatty-Acid Coenzyme A Ligase | ATP + CoA + Dodecanoate (n-C12:0) => AMP + Dodecanoyl-CoA (n-C12:0CoA) + Diphosphate | endoplasmic reticulum | - | ACSL4 or ACSBG1 or ACSL3 or ACSBG2 or SLC27A2 or ACSL1 or ACSL6 or ACSL5 | -
HMR_2943: Long-Chain-Fatty-Acid Coenzyme A Ligase | Tridecanoic Acid + ATP + CoA => Tridecanoyl Coenzyme A + AMP + Diphosphate | endoplasmic reticulum | - | ACSL4 or ACSBG1 or ACSL3 or ACSBG2 or SLC27A2 or ACSL1 or ACSL6 or ACSL5 | -
HMR_2944: Long-Chain-Fatty-Acid Coenzyme A Ligase | ATP + CoA + Tetradecanoate (n-C14:0) => AMP + Diphosphate + Tetradecanoyl-CoA (n-C14:0CoA) | endoplasmic reticulum | - | ACSL4 or ACSBG1 or ACSL3 or ACSBG2 or SLC27A2 or ACSL1 or ACSL6 or ACSL5 | -
HMR_2946: Long-Chain-Fatty-Acid Coenzyme A Ligase | ATP + CoA + Tetradecenoate (n-C14:1) => 9E-Tetradecenoyl Coenzyme A + AMP + Diphosphate | endoplasmic reticulum | - | ACSL4 or ACSBG1 or ACSL3 or ACSBG2 or SLC27A2 or ACSL1 or ACSL6 or ACSL5 | -
HMR_2947: Long-Chain-Fatty-Acid Coenzyme A Ligase | 7Z-Tetradecenoic Acid + ATP + CoA => Cis-Myrist-7-Enoyl Coenzyme A + AMP + Diphosphate | endoplasmic reticulum | - | ACSL4 or ACSBG1 or ACSL3 or ACSBG2 or SLC27A2 or ACSL1 or ACSL6 or ACSL5 | -
HMR_2948: Long-Chain-Fatty-Acid Coenzyme A Ligase | ATP + CoA + Pentadecanoate C150 => AMP + Diphosphate + Pentadecanoyl Coenzyme A | endoplasmic reticulum | - | ACSL4 or ACSBG1 or ACSL3 or ACSBG2 or SLC27A2 or ACSL1 or ACSL6 or ACSL5 | -
DESAT18_9: Linoleoyl-CoA, hydrogen-donor:oxygen oxidoreductase | H+ + Linoleic coenzyme A + NADH + O2 => 2 H2O + Gamma-linolenoyl-CoA + NAD+ | cytosol | - | FADS2 or FADS1 | -
DESAT22_1p: Fatty acyl-CoA desaturase (n-C22:4CoA -> n-C22:5CoA) | Adrenyl coenzyme A + H+ + NADH + O2 => Docosa-4,7,10,13,16-pentaenoyl coenzyme A + 2 H2O + NAD+ | peroxisome/glyoxysome | - | - | -
FAS80COA_L: Fatty acyl CoA synthase  n C80CoA   lumped reaction | Acetyl-CoA + 9 H+ + 3 Malonyl CoA + 6 NADPH => 3 CO2 + 3 CoA + 3 H2O + 6 NADP+ + Octanoyl-CoA (n-C8:0CoA) | cytosol | 2.3.1.86 | FASN | -
FAS100COA: Fatty acyl CoA synthase  n C100CoA | 3 H+ + Malonyl CoA + 2 NADPH + Octanoyl-CoA (n-C8:0CoA) => CO2 + CoA + Decanoyl-CoA (n-C10:0CoA) + H2O + 2 NADP+ | cytosol | 2.3.1.86 | FASN or ((FASN and ELOVL6) and ELOVL5 and ELOVL2) | -
HMR_0156: Carboxylic Acid:Coa Ligase (AMP-Forming) | ATP + Butyrate (n-C4:0) + CoA => AMP + Butanoyl-CoA + Diphosphate | cytosol | - | ACSM3 or ACSM2B or ACSM1 or ACSM5 or ACSM2A or ACSM4 | -
HMR_0165: Butyrate Coenzyme A Ligase | Valeric Acid + ATP + CoA => Pentanoyl Coenzyme A + AMP + Diphosphate | cytosol | - | ACSM3 or ACSM2B or ACSM1 or ACSM5 or ACSM2A or ACSM4 | -
HMR_0171: Butyrate Coenzyme A Ligase | Heptylic Acid + ATP + CoA => Heptanoyl Coenzyme A + AMP + Diphosphate | cytosol | - | ACSM3 or ACSM2B or ACSM1 or ACSM5 or ACSM2A or ACSM4 | -
HMR_0177: Butyrate Coenzyme A Ligase | Nonanoate + ATP + CoA => Nonanoyl Coenzyme A + AMP + Diphosphate | cytosol | - | ACSM3 or ACSM2B or ACSM1 or ACSM5 or ACSM2A or ACSM4 | -
HMR_0192: Long-Chain-Fatty-Acid Coenzyme A Ligase | Tridecanoic Acid + ATP + CoA => Tridecanoyl Coenzyme A + AMP + Diphosphate | cytosol | - | ACSL4 or ACSBG1 or ACSL3 or ACSBG2 or SLC27A2 or ACSL1 or ACSL6 or ACSL5 | -
HMR_0204: Long-Chain-Fatty-Acid Coenzyme A Ligase | 7Z-Tetradecenoic Acid + ATP + CoA => Cis-Myrist-7-Enoyl Coenzyme A + AMP + Diphosphate | cytosol | - | ACSL4 or ACSBG1 or ACSL3 or ACSBG2 or SLC27A2 or ACSL1 or ACSL6 or ACSL5 | -
HMR_0209: Long-Chain-Fatty-Acid Coenzyme A Ligase | 5Z-Tetradecenoic Acid + ATP + CoA => 5Z-Tetradecenoyl Coenzyme A + AMP + Diphosphate | cytosol | - | ACSL4 or ACSBG1 or ACSL3 or ACSBG2 or SLC27A2 or ACSL1 or ACSL6 or ACSL5 | -
HMR_0233: Long-Chain-Fatty-Acid Coenzyme A Ligase | 7Z-Hexadecenoic Acid + ATP + CoA => 7Z-Hexadecenoyl Coenzyme A + AMP + Diphosphate | cytosol | - | ACSL4 or ACSBG1 or ACSL3 or ACSBG2 or SLC27A2 or ACSL1 or ACSL6 or ACSL5 | -
HMR_0297: Long-Chain-Fatty-Acid Coenzyme A Ligase | 9Z-Eicosenoic Acid + ATP + CoA => 9Z-Eicosenoyl Coenzyme A + AMP + Diphosphate | cytosol | - | ACSL4 or ACSBG1 or ACSL3 or ACSBG2 or SLC27A2 or ACSL1 or ACSL6 or ACSL5 | -
HMR_0301: Long-Chain-Fatty-Acid Coenzyme A Ligase | 8Z,11Z-Eicosadienoic Acid + ATP + CoA => 8Z,11Z-Eicosadienoyl Coenzyme A + AMP + Diphosphate | cytosol | - | ACSL4 or ACSBG1 or ACSL3 or ACSBG2 or SLC27A2 or ACSL1 or ACSL6 or ACSL5 | -
HMR_0309: Long-Chain-Fatty-Acid Coenzyme A Ligase | Heneicosanoic Acid + ATP + CoA => Heneicosanoyl Coenzyme A + AMP + Diphosphate | cytosol | - | ACSL4 or ACSBG1 or ACSL3 or ACSBG2 or SLC27A2 or ACSL1 or ACSL6 or ACSL5 | -
HMR_2267: Very-Long-Chain 3-Oxoacyl Coenzyme A Synthase | Heneicosanoyl Coenzyme A + H+ + Malonyl CoA => 3-Oxotricosanoyl Coenzyme A + CO2 + CoA | cytosol | - | ELOVL5 or ELOVL1 or ELOVL4 or ELOVL3 or ELOVL7 or ELOVL6 or ELOVL2 | -
HMR_2268: Very-Long-Chain 3-Oxoacyl Coenzyme A Reductase | 3-Oxotricosanoyl Coenzyme A + H+ + NADPH => 3-Hydroxytricosanoyl Coenzyme A + NADP+ | cytosol | - | HSD17B12 | -
HMR_2269: Very-Long-Chain (3R)-3-Hydroxyacyl Coenzyme A Dehydratase | 3-Hydroxytricosanoyl Coenzyme A => (2E)-Tricosenoyl Coenzyme A + H2O | cytosol | - | HACD3 or HIGD2A or HACD1 or HACD4 or HACD2 | -
HMR_2270: Very-Long-Chain Enoyl Coenzyme A Reductase | (2E)-Tricosenoyl Coenzyme A + H+ + NADPH => Tricosanoyl Coenzyme A + NADP+ | cytosol | - | TECR | -
HMR_0323: Long-Chain-Fatty-Acid Coenzyme A Ligase | 11Z-Docosenoic Acid + ATP + CoA => 11Z-Docosenoyl Coenzyme A + AMP + Diphosphate | cytosol | - | ACSL4 or ACSBG1 or ACSL3 or ACSBG2 or SLC27A2 or ACSL1 or ACSL6 or ACSL5 | -
HMR_0327: Long-Chain-Fatty-Acid Coenzyme A Ligase | Tricosanoic Acid + ATP + CoA => Tricosanoyl Coenzyme A + AMP + Diphosphate | cytosol | - | ACSL4 or ACSBG1 or ACSL3 or ACSBG2 or SLC27A2 or ACSL1 or ACSL6 or ACSL5 | -
HMR_0385: Long-Chain-Fatty-Acid Coenzyme A Ligase | 13Z,16Z,19Z-Docosatrienoic Acid + ATP + CoA => 13Z,16Z,19Z-Docosatrienoyl Coenzyme A + AMP + Diphosphate | cytosol | - | ACSL4 or ACSBG1 or ACSL3 or ACSBG2 or SLC27A2 or ACSL1 or ACSL6 or ACSL5 | -
HMR_0389: Long-Chain-Fatty-Acid Coenzyme A Ligase | 10Z,13Z,16Z,19Z-Docosatetraenoic Acid + ATP + CoA => All-cis-10,13,16,19-docosatetraenoyl-CoA + AMP + Diphosphate | cytosol | - | ACSL4 or ACSBG1 or ACSL3 or ACSBG2 or SLC27A2 or ACSL1 or ACSL6 or ACSL5 | -
HMR_2288: Stearoyl Coenzyme A 9-Desaturase | H+ + Heptadecanoyl coa + NADPH + O2 => 10Z-Heptadecenoyl Coenzyme A + 2 H2O + NADP+ | cytosol | - | SCD or SCD5 | -
HMR_2403: HMR 2403 | H+ + NADPH + O2 + Tetracosatetraenoyl coenzyme A => 2 H2O + NADP+ + Tetracosapentaenoyl coenzyme A, n-6 | cytosol | - | - | -
HMR_2472: HMR 2472 | H+ + Alpha-Linolenoyl-CoA + NADPH + O2 => 2 H2O + NADP+ + Stearidonyl coenzyme A | cytosol | - | FADS2 or FADS1 or FADS3 | -
HMR_2986: Long-Chain-Fatty-Acid Coenzyme A Ligase | ATP + CoA + Tetracosapentaenoic acid, n-3 => AMP + Diphosphate + Tetracosapentaenoyl coenzyme A, n-3 | endoplasmic reticulum | - | ACSL4 or ACSBG1 or ACSL3 or ACSBG2 or SLC27A2 or ACSL1 or ACSL6 or ACSL5 | -
HMR_2989: Long-Chain-Fatty-Acid Coenzyme A Ligase | 11Z,14Z,17Z-Eicosatrienoic Acid + ATP + CoA => 11Z,14Z,17Z-Eicosatrienoyl Coenzyme A + AMP + Diphosphate | endoplasmic reticulum | - | ACSL4 or ACSBG1 or ACSL3 or ACSBG2 or SLC27A2 or ACSL1 or ACSL6 or ACSL5 | -
HMR_2990: Long-Chain-Fatty-Acid Coenzyme A Ligase | 13Z,16Z,19Z-Docosatrienoic Acid + ATP + CoA => 13Z,16Z,19Z-Docosatrienoyl Coenzyme A + AMP + Diphosphate | endoplasmic reticulum | - | ACSL4 or ACSBG1 or ACSL3 or ACSBG2 or SLC27A2 or ACSL1 or ACSL6 or ACSL5 | -
HMR_2998: Long-Chain-Fatty-Acid Coenzyme A Ligase | Adrenic acid + ATP + CoA => Adrenyl coenzyme A + AMP + Diphosphate | endoplasmic reticulum | - | ACSL4 or ACSBG1 or ACSL3 or ACSBG2 or SLC27A2 or ACSL1 or ACSL6 or ACSL5 | -
HMR_3001: Long-Chain-Fatty-Acid Coenzyme A Ligase | ATP + CoA + Docosa-4,7,10,13,16-pentaenoic acid (n-6) => AMP + Docosa-4,7,10,13,16-pentaenoyl coenzyme A + Diphosphate | endoplasmic reticulum | - | ACSL4 or ACSBG1 or ACSL3 or ACSBG2 or SLC27A2 or ACSL1 or ACSL6 or ACSL5 | -
HMR_3002: Long-Chain-Fatty-Acid Coenzyme A Ligase | 11Z,14Z-Eicosadienoic Acid + ATP + CoA => Cis,cis-11,14-eicosadienoyl-CoA + AMP + Diphosphate | endoplasmic reticulum | - | ACSL4 or ACSBG1 or ACSL3 or ACSBG2 or SLC27A2 or ACSL1 or ACSL6 or ACSL5 | -
HMR_3003: Long-Chain-Fatty-Acid Coenzyme A Ligase | 13Z,16Z-Docosadienoic Acid + ATP + CoA => 13Z,16Z-Docosadienoyl Coenzyme A + AMP + Diphosphate | endoplasmic reticulum | - | ACSL4 or ACSBG1 or ACSL3 or ACSBG2 or SLC27A2 or ACSL1 or ACSL6 or ACSL5 | -
HMR_0241: Long-Chain-Fatty-Acid Coenzyme A Ligase | 10Z-Heptadecenoic Acid + ATP + CoA => 10Z-Heptadecenoyl Coenzyme A + AMP + Diphosphate | cytosol | - | ACSL4 or ACSBG1 or ACSL3 or ACSBG2 or SLC27A2 or ACSL1 or ACSL6 or ACSL5 | -
HMR_0245: Long-Chain-Fatty-Acid Coenzyme A Ligase | 9Z-Heptadecenoic Acid + ATP + CoA => 9Z-Heptadecenoyl Coenzyme A + AMP + Diphosphate | cytosol | - | ACSL4 or ACSBG1 or ACSL3 or ACSBG2 or SLC27A2 or ACSL1 or ACSL6 or ACSL5 | -
HMR_0255: Long-Chain-Fatty-Acid Coenzyme A Ligase | 13Z-Octadecenoic Acid + ATP + CoA => 13Z-Octadecenoyl Coenzyme A + AMP + Diphosphate | cytosol | - | ACSL4 or ACSBG1 or ACSL3 or ACSBG2 or SLC27A2 or ACSL1 or ACSL6 or ACSL5 | -
HMR_0279: Long-Chain-Fatty-Acid Coenzyme A Ligase | Nonadecanoic Acid + ATP + CoA => Nonadecanoyl Coenzyme A + AMP + Diphosphate | cytosol | - | ACSL4 or ACSBG1 or ACSL3 or ACSBG2 or SLC27A2 or ACSL1 or ACSL6 or ACSL5 | -
HMR_2263: Very-Long-Chain 3-Oxoacyl Coenzyme A Synthase | Nonadecanoyl Coenzyme A + H+ + Malonyl CoA => 3-Oxoheneicosanoyl Coenzyme A + CO2 + CoA | cytosol | - | ELOVL5 or ELOVL1 or ELOVL4 or ELOVL3 or ELOVL7 or ELOVL6 or ELOVL2 | -
HMR_2264: Very-Long-Chain 3-Oxoacyl Coenzyme A Reductase | 3-Oxoheneicosanoyl Coenzyme A + H+ + NADPH => 3-Hydroxyheneicosanoyl Coenzyme A + NADP+ | cytosol | - | HSD17B12 | -
HMR_2265: Very-Long-Chain (3R)-3-Hydroxyacyl Coenzyme A Dehydratase | 3-Hydroxyheneicosanoyl Coenzyme A => (2E)-Heneicosenoyl Coenzyme A + H2O | cytosol | - | HACD3 or HIGD2A or HACD1 or HACD4 or HACD2 | -
HMR_2266: Very-Long-Chain Enoyl Coenzyme A Reductase | (2E)-Heneicosenoyl Coenzyme A + H+ + NADPH => Heneicosanoyl Coenzyme A + NADP+ | cytosol | - | TECR or TECRL | -
HMR_2259: Very-Long-Chain 3-Oxoacyl Coenzyme A Synthase | H+ + Heptadecanoyl coa + Malonyl CoA => 3-Oxononadecanoyl Coenzyme A + CO2 + CoA | cytosol | - | ELOVL5 or ELOVL1 or ELOVL4 or ELOVL3 or ELOVL7 or ELOVL6 or ELOVL2 | -
HMR_2260: Very-Long-Chain 3-Oxoacyl Coenzyme A Reductase | 3-Oxononadecanoyl Coenzyme A + H+ + NADPH => 3-Hydroxynonadecanoyl Coenzyme A + NADP+ | cytosol | - | HSD17B12 | -
HMR_2261: Very-Long-Chain (3R)-3-Hydroxyacyl Coenzyme A Dehydratase | 3-Hydroxynonadecanoyl Coenzyme A => (2E)-Nonadecenoyl Coenzyme A + H2O | cytosol | - | HACD3 or HIGD2A or HACD1 or HACD4 or HACD2 | -
HMR_2262: Very-Long-Chain Enoyl Coenzyme A Reductase | (2E)-Nonadecenoyl Coenzyme A + H+ + NADPH => Nonadecanoyl Coenzyme A + NADP+ | cytosol | - | TECR or TECRL | -
HMR_2530: Very-Long-Chain 3-Oxoacyl Coenzyme A Synthase | H+ + Alpha-Linolenoyl-CoA + Malonyl CoA => 3-Oxoeicosa-Cis,Cis,Cis-11,14,17-Trienoyl Coenzyme A + CO2 + CoA | cytosol | - | ELOVL5 or ELOVL1 or ELOVL4 or ELOVL3 or ELOVL7 or ELOVL6 or ELOVL2 | -
HMR_2533: Very-Long-Chain 3-Oxoacyl Coenzyme A Reductase | 3-Oxoeicosa-Cis,Cis,Cis-11,14,17-Trienoyl Coenzyme A + H+ + NADPH => (3S)-Hydroxy-Eicosa-Cis,Cis,Cis-11,14,17-Trienoyl Coenzyme A + NADP+ | cytosol | - | HSD17B12 | -
HMR_2535: Very-Long-Chain (3R)-3-Hydroxyacyl Coenzyme A Dehydratase | (3S)-Hydroxy-Eicosa-Cis,Cis,Cis-11,14,17-Trienoyl Coenzyme A => Trans,Cis,Cis,Cis-2,11,14,17-Eicosatetraenoyl Coenzyme A + H2O | cytosol | - | HACD3 or HIGD2A or HACD1 or HACD4 or HACD2 | -
HMR_2537: Very-Long-Chain Enoyl Coenzyme A Reductase | Trans,Cis,Cis,Cis-2,11,14,17-Eicosatetraenoyl Coenzyme A + H+ + NADPH => 11Z,14Z,17Z-Eicosatrienoyl Coenzyme A + NADP+ | cytosol | - | TECR or TECRL | -
HMR_2571: HMR 2571 | 15(R)-HEPE + H2O <=> 15(R)-hydroperoxy-EPE + 2 H+ | endoplasmic reticulum | - | - | -
HMR_2955: Long-Chain-Fatty-Acid Coenzyme A Ligase | 10Z-Heptadecenoic Acid + ATP + CoA => 10Z-Heptadecenoyl Coenzyme A + AMP + Diphosphate | endoplasmic reticulum | - | ACSL4 or ACSBG1 or ACSL3 or ACSBG2 or SLC27A2 or ACSL1 or ACSL6 or ACSL5 | -
HMR_2956: Long-Chain-Fatty-Acid Coenzyme A Ligase | 9Z-Heptadecenoic Acid + ATP + CoA => 9Z-Heptadecenoyl Coenzyme A + AMP + Diphosphate | endoplasmic reticulum | - | ACSL4 or ACSBG1 or ACSL3 or ACSBG2 or SLC27A2 or ACSL1 or ACSL6 or ACSL5 | -
HMR_2962: Long-Chain-Fatty-Acid Coenzyme A Ligase | 13Z-Octadecenoic Acid + ATP + CoA => 13Z-Octadecenoyl Coenzyme A + AMP + Diphosphate | endoplasmic reticulum | - | ACSL4 or ACSBG1 or ACSL3 or ACSBG2 or SLC27A2 or ACSL1 or ACSL6 or ACSL5 | -
HMR_2964: Long-Chain-Fatty-Acid Coenzyme A Ligase | ATP + CoA + Linoelaidic acid (all trans C18:2) => AMP + Linoelaidyl coenzyme A + Diphosphate | endoplasmic reticulum | - | ACSL4 or ACSBG1 or ACSL3 or ACSBG2 or SLC27A2 or ACSL1 or ACSL6 or ACSL5 | -
HMR_2966: Long-Chain-Fatty-Acid Coenzyme A Ligase | Arachidic acid + ATP + CoA => AMP + Arachidyl coenzyme A + Diphosphate | endoplasmic reticulum | - | ACSL4 or ACSBG1 or ACSL3 or ACSBG2 or SLC27A2 or ACSL1 or ACSL6 or ACSL5 | -
HMR_2968: Long-Chain-Fatty-Acid Coenzyme A Ligase | 13Z-Eicosenoic Acid + ATP + CoA => 13Z-Eicosenoyl Coenzyme A + AMP + Diphosphate | endoplasmic reticulum | - | ACSL4 or ACSBG1 or ACSL3 or ACSBG2 or SLC27A2 or ACSL1 or ACSL6 or ACSL5 | -
HMR_2969: Long-Chain-Fatty-Acid Coenzyme A Ligase | 9Z-Eicosenoic Acid + ATP + CoA => 9Z-Eicosenoyl Coenzyme A + AMP + Diphosphate | endoplasmic reticulum | - | ACSL4 or ACSBG1 or ACSL3 or ACSBG2 or SLC27A2 or ACSL1 or ACSL6 or ACSL5 | -
HMR_2971: Long-Chain-Fatty-Acid Coenzyme A Ligase | 5Z,8Z,11Z-Eicosatrienoic Acid + ATP + CoA => 5Z,8Z,11Z-Eicosatrienoyl Coenzyme A + AMP + H+ + Diphosphate | endoplasmic reticulum | - | ACSL4 or ACSBG1 or ACSL3 or ACSBG2 or SLC27A2 or ACSL1 or ACSL6 or ACSL5 | -
HMR_2976: Long-Chain-Fatty-Acid Coenzyme A Ligase | Tricosanoic Acid + ATP + CoA => Tricosanoyl Coenzyme A + AMP + Diphosphate | endoplasmic reticulum | - | ACSL4 or ACSBG1 or ACSL3 or ACSBG2 or SLC27A2 or ACSL1 or ACSL6 or ACSL5 | -
HMR_2977: Long-Chain-Fatty-Acid Coenzyme A Ligase | ATP + CoA + Lignoceric acid => AMP + Diphosphate + Tetracosanoyl CoA n C240CoA | endoplasmic reticulum | - | ACSL4 or ACSBG1 or ACSL3 or ACSBG2 or SLC27A2 or ACSL1 or ACSL6 or ACSL5 | -
HMR_2979: Long-Chain-Fatty-Acid Coenzyme A Ligase | ATP + CoA + Hexacosanoate n C260 => AMP + Hexacosanoyl CoA n C260CoA + Diphosphate | endoplasmic reticulum | - | ACSL4 or ACSBG1 or ACSL3 or ACSBG2 or SLC27A2 or ACSL1 or ACSL6 or ACSL5 | -
HMR_2980: Long-Chain-Fatty-Acid Coenzyme A Ligase | 17Z-Hexacosenoic Acid + ATP + CoA => 17Z-Hexacosenoyl Coenzyme A + AMP + Diphosphate | endoplasmic reticulum | - | ACSL4 or ACSBG1 or ACSL3 or ACSBG2 or SLC27A2 or ACSL1 or ACSL6 or ACSL5 | -
HMR_2982: Long-Chain-Fatty-Acid Coenzyme A Ligase | ATP + CoA + Stearidonic acid C18:4, n-3 => AMP + Diphosphate + Stearidonyl coenzyme A | endoplasmic reticulum | - | ACSL4 or ACSBG1 or ACSL3 or ACSBG2 or SLC27A2 or ACSL1 or ACSL6 or ACSL5 | -
HMR_3446: 2, 4-Dienoyl Coenzyme A Reductase (NADPH) | 2-Trans-Cis,Cis,Cis,Cis-4,8,11,14-Eicosapentaenoyl Coenzyme A + H+ + NADPH => Trans-3-Cis-8,11,14-Eicosatetraenoyl Coenzyme A + NADP+ | mitochondria | - | DECR1 or DECR2 | -
HMR_3447: Dodecenoyl Coenzyme A Isomerase | Trans-3-Cis-8,11,14-Eicosatetraenoyl Coenzyme A => Trans-2-cis,cis,cis-8,11,14-eicosatetraenoyl-CoA | mitochondria | - | ECH1 or ECI1 or ECI2 | -
HMR_2945: Long-Chain-Fatty-Acid Coenzyme A Ligase | 5Z-Tetradecenoic Acid + ATP + CoA => 5Z-Tetradecenoyl Coenzyme A + AMP + Diphosphate | endoplasmic reticulum | - | ACSL4 or ACSBG1 or ACSL3 or ACSBG2 or SLC27A2 or ACSL1 or ACSL6 or ACSL5 | -
HMR_2957: Long-Chain-Fatty-Acid Coenzyme A Ligase | ATP + CoA + Octadecanoate (n-C18:0) => AMP + Diphosphate + Stearoyl-CoA (n-C18:0CoA) | endoplasmic reticulum | - | ACSL4 or ACSBG1 or ACOT2 or ACSL3 or ACSBG2 or SLC27A2 or ACSL1 or ACSL6 or ACOT4 or ACSL5 | -